UMP biosynthesis via salvage pathway in Mycobacterium bovis (strain ATCC BAA-935 / AF2122/97)

Class: Pyrimidine metabolism

Sub-pathway: UMP from uracil
Step 1 of 1: Uracil phosphoribosyltransferase, gene upp (BQ2027_MB3337C), UniProt P0A659, EC 2.4.2.9
  UMP + diphosphate = 5-phospho-alpha-D-ribose 1-diphosphate + uracil [RHEA:13017]
  Cofactors: Mg(2+)
  Regulation: Allosterically activated by GTP.
  Evidence for the pathway: by sequence model
